estradiol 6beta-monooxygenase
Rhea reaction RHEA:19137

Enzyme classification: EC 1.14.99.11, estradiol 6beta-monooxygenase
Equation: 17beta-estradiol + AH2 + O2 = 6beta-hydroxyestradiol-17beta + A + H2O
Left side:
- 17beta-estradiol [17β-estradiol]: CHEBI:16469; formula C18H24O2, charge 0; SMILES C[C@]12CC[C@@H]3c4ccc(O)cc4CC[C@H]3[C@@H]1CC[C@@H]2O
- AH2 [hydrogen donor]: CHEBI:17499; formula H2R, charge 0; SMILES [H]*[H]
- O2 [dioxygen]: CHEBI:15379; formula O2, charge 0; SMILES O=O
Right side:
- 6beta-hydroxyestradiol-17beta [6β-hydroxy-17β-estradiol]: CHEBI:16784; formula C18H24O3, charge 0; SMILES C[C@]12CC[C@@H]3c4ccc(O)cc4[C@H](O)C[C@H]3[C@@H]1CC[C@@H]2O
- A [hydrogen acceptor]: CHEBI:13193; formula R, charge 0; SMILES *
- H2O [water]: CHEBI:15377; formula H2O, charge 0; SMILES O
Reaction SMILES (left to right): [H][C@@]12CCC3=CC(O)=CC=C3[C@@]1([H])CC[C@]1(C)[C@@H](O)CC[C@@]21[H].[H]*[H].O=O>>[H][C@@]12C[C@@H](O)C3=C(C=CC(O)=C3)[C@@]1([H])CC[C@]1(C)[C@@H](O)CC[C@@]21[H].*.[H]O[H]
Status: approved, chemically balanced.
Gene Ontology function: GO:0047882 estradiol 6-beta-monooxygenase activity
Cross-references: MetaCyc ESTRADIOL-6-BETA-MONOOXYGENASE-RXN; KEGG R03086
Comment: Published in: Haines, W.J. The biosynthesis of adrenal cortex hormones. Recent Progr. Hormone Res. 7 (1952) 255–305. Mueller, G.C. and Rumney, G. Formation of 6beta-hydroxy and 6-keto derivatives of estradiol-16-C14 by mouse liver microsomes. J. Am. Chem. Soc. 79 (1957) 1004–1005.
